A KEGG ortholog group

[Pathways]
- Photosynthesis - antenna proteins (map00196)
- Metabolic pathways (map01100)

[Functional classification]
- KEGG Orthology (KO) > Brite Hierarchies > Protein families: metabolism > Photosynthesis proteins
- Photosynthesis proteins > Antenna proteins > Light-harvesting chlorophyll-protein complex (LHC) - Plant, Green alga [OT] > LHCI

This ortholog is light-harvesting complex I chlorophyll a/b binding protein 2.
KEGG ortholog K08908
Symbol: LHCA2

[Genes in model organisms]
- Arabidopsis thaliana (thale cress): Lhca6, LHCA2, AT5G28450
- Oryza sativa japonica (Japanese rice): 4343709, 4347166

[References]
- Ganeteg U et al. The properties of the chlorophyll a/b-binding proteins Lhca2 and Lhca3 studied in vivo using antisense inhibition. Plant Physiol 127:150-8 (2001) doi:10.1104/pp.127.1.150
